Organism: Homo sapiens

Complexes listed under this subunit:
- [this subunit] x2 [PDB; PDB:1ish, PDB:1isj, PDB:1isi, PDB:1ism, PDB:1isg, PDB:1isf]

Subunit: BST1